Text mining of the figure suggests these Drosophila melanogaster genes: Tret1-1, Pgk, CG9961, Pfk, GstE9, Gdh, CG4829, Nup50, Alr, air, Cyp4e2, Cyp9c1, CG30022, Cyp6a23, Tpc1, p53, CG17327, CG2017, JhI-26, CG10802

Caption: The 21 genes most differentially expressed in response to CoVa knockdown in Drosophila S2 cells identifies metabolic pathways and mitochondrial retrograde signals. After knockdown of CoVa, energy substrate disposition is dominated by the acquisition of glucose from both extracellular sources, such as from trehalose, and from intracellular sources, such as glycogen. The glucose is then metabolized through glycolysis and results in increased lactate production and the direction of reducing equivalents away from the mitochondrion by downregulation of glutamate dehydrogenase. The cellular response to electron transport deficiency also leads to the induction of specific mitochondrial retrograde signals. These signals include experimentally validated targets, including the mitochondrial proteins Alr and CG30022, as well as evidence of a p53-response, also experimentally validated, through the upregulation of the genes CG17327 and CG2017. Hifα provides a biologically relevant mitochondrial retrograde signal, as it is known to continuously sense ambient oxygen tension, the primary electron acceptor of the oxidative function of the mitochondrion. In addition, it is known to control glycolytic and cytochrome gene expression. Other pathways identified in the transcriptional response to CoVa knockdown include the ecdysone response, circadian cycling, new protein synthesis, and the closing of nuclear pores by affecting the importin-alpha and importin-beta nuclear pore complex. For a discussion of the specific genes, see the Results and Discussion sections. Genes in red indicate an upregulated gene, and genes in green indicate a downregulated gene. Solid black lines indicate a metabolic pathway, solid blue lines indicate an experimentally validated mitochondrial retrograde signal, dashed blue lines indicate a suspected mitochondrial retrograde signal, and red lines indicate genes whose expression is known to be controlled by Hifα ().
Paper: Expression Profiling of Attenuated Mitochondrial Function Identifies Retrograde Signals in Drosophila. William A. Freije, et al. G3 (Bethesda). 2012 Aug;2(8):843-851. PMC3411240, Figure 5
Pathway figure: The 21 genes most differentially expressed in response to CoVa knockdown in Drosophila S2 cells identifies metabolic pathways and mitochondrial retrograde signals
